A biochemical reaction

## Equation
S-Adenosyl-L-methionine + Uroporphyrinogen III <=> S-Adenosyl-L-homocysteine + Precorrin 1

## Compounds
- S-Adenosyl-L-methionine (C00019, C15H22N6O5S)
- S-Adenosyl-L-homocysteine (C00021, C14H20N6O5S)
- Uroporphyrinogen III (C01051, C40H44N4O16)
- Precorrin 1 (C15527, C41H46N4O16)

## Substrate-product pairs
- S-Adenosyl-L-methionine / S-Adenosyl-L-homocysteine (RC00003)
- Uroporphyrinogen III / Precorrin 1 (RC01777)

Name of this reaction: S-adenosyl-L-methionine:uroporphyrinogen-III C-methyltransferase
KEGG reaction R07237

## Enzymes
- uroporphyrinogen-III C-methyltransferase (EC 2.1.1.107)

## Comment
- the first step of two-step reaction (R03194, R07237+R07238), subsequently R07238

## Cross-references
- RHEA: 19092
